Pathway: phytoene biosynthesis
Organism: Solanum lycopersicum (Tomato) (Lycopersicon esculentum)

Class: Carotenoid biosynthesis

Sub-pathway: all-trans-phytoene from geranylgeranyl diphosphate
Step 1 of 1: Phytoene synthase 1, chloroplastic, gene PSY1, UniProt P08196, EC 2.5.1.32
  2 (2E,6E,10E)-geranylgeranyl diphosphate => 15-cis-phytoene + 2 diphosphate [RHEA:34475]
  2 (2E,6E,10E)-geranylgeranyl diphosphate => (1R,2R,3R)-prephytoene diphosphate + diphosphate [RHEA:22296]
  (1R,2R,3R)-prephytoene diphosphate => 15-cis-phytoene + diphosphate [RHEA:34479]
  Location: Plastid, chloroplast
  Function: Catalyzes the reaction from prephytoene diphosphate to phytoene.
Step 1 of 1: Phytoene synthase 2, chloroplastic, gene PSY2, UniProt P37273, EC 2.5.1.32
  2 (2E,6E,10E)-geranylgeranyl diphosphate => 15-cis-phytoene + 2 diphosphate [RHEA:34475]
  2 (2E,6E,10E)-geranylgeranyl diphosphate => (1R,2R,3R)-prephytoene diphosphate + diphosphate [RHEA:22296]
  (1R,2R,3R)-prephytoene diphosphate => 15-cis-phytoene + diphosphate [RHEA:34479]
  Location: Plastid, chloroplast
  Function: Catalyzes the reaction from prephytoene diphosphate to phytoene.
